MNXR114527: GTP:gentamicin-C 2''-O-phosphotransferase

Reaction: GDP + Gentamicin C 2''-phosphate + 4 H(+) = GTP + gentamicin C
Mass and charge balanced.
Compounds:
- GDP (MNXM1103285; chebi:58189), C10H12N5O11P2, charge -3, SMILES NC1=NC2=C(N=CN2[C@@H]2O[C@H](COP(=O)([O-])OP(=O)([O-])[O-])[C@@H](O)[C@H]2O)C(=O)N1
- Gentamicin C 2''-phosphate (MNXM167797; keggC:C21240), C19H38N5O10P*2, charge 0, SMILES [*]N[C@H]([*])[C@@H]1CC[C@@H](N)[C@@H](O[C@H]2[C@H](O)[C@@H](O[C@H]3OC[C@](C)(O)[C@H](NC)[C@H]3OP(=O)(O)O)[C@H](N)C[C@@H]2N)O1
- H(+) (MNXM1; mnx:PROTON), H, charge 1, SMILES [H+]
- GTP (MNXM1103553; chebi:37565), C10H12N5O14P3, charge -4, SMILES NC1=NC2=C(N=CN2[C@@H]2O[C@H](COP(=O)([O-])OP(=O)([O-])OP(=O)([O-])[O-])[C@@H](O)[C@H]2O)C(=O)N1
- gentamicin C (MNXM739922; chebi:75616), C19H42N5O7*2, charge 5, SMILES [*][NH2+][C@H]([*])[C@@H]1CC[C@@H]([NH3+])[C@@H](O[C@H]2[C@H](O)[C@@H](O[C@H]3OC[C@](C)(O)[C@H]([NH2+]C)[C@H]3O)[C@H]([NH3+])C[C@@H]2[NH3+])O1
EC numbers: 2.7.1.190 (aminoglycoside 2''-phosphotransferase)

The same reaction in each source database:
- KEGG R11229 (GTP:gentamicin-C 2''-O-phosphotransferase): GTP + Gentamicin C <=> GDP + Gentamicin C 2''-phosphate
